EC 7.6.2.2: ABC-type xenobiotic transporter (BRENDA) (part 2 of 19)

Protein (continued):
- C57BL/6J mice, genes Mdr1a, Mdr1b, and Mdr2; Mus musculus [Cui 2009]
- MRP3; Homo sapiens [Zeng 2000]
- SMDR2, Egyptian isolate propagated in female Swiss Webster mice; Schistosoma mansoni [Messerli 2009]
- adult male Wistar rats; Rattus norvegicus [Arias 2009]
- chinese hamster; Cricetulus griseus [Van Veen 1998]
- enzymes AtrA and AtrB; Aspergillus nidulans [del Sorbo 1997]
- gene ABCB1 encoding MDR1; Homo sapiens [Molnar 2009]
- gene MDR1 encodes P-gp; Homo sapiens [Gannon 2009]
- gene MDR1 encoding Pgp; Homo sapiens [Fong 2008]
- gene dMRP/CG6214; Drosophila melanogaster [Szeri 2009]
- gene mdr1 encoding P-gp; Homo sapiens [Becker 2009]
- healthy male Korean volunteers; Homo sapiens [Choi 2010]
- isoform ABCB1; Homo sapiens [Chang 2006, Limtrakul 2007]
- isoform MDR1; Homo sapiens, Plasmodium falciparum [Feng 2008, Heikkinen 2008, Sauna 2006, Lekostaj 2008]
- isoform MDR1/P-glycoprotein; Homo sapiens [Kimura 2007]
- isoform Mdr1a; Mus musculus [Feng 2008]
- isoform Mdr3; Mus musculus [Tombline 2008]
- isoform Mdr3, i.e. ABCB1A; Mus musculus [Carrier 2007]
- isoform Pdr5; Saccharomyces cerevisiae [Golin 2007]
- isoform Yor1p; Saccharomyces cerevisiae [Grigoras 2008]
- isoforms ABCB1 and ABCC1; Homo sapiens [Nabekura 2008a]
- isoforms ABCG5 and ABCG8; Homo sapiens [Mueller 2006]
- subsp. yingchengensis strain 10-22; Streptomyces hygroscopicus [Qin 2004]
- A0A1B2ZDN5; Clonorchis sinensis [Dai 2017b]
- ABCB1 (P08183); Homo sapiens [Nervi 2010, Clay 2015, Pan 2016, Enright 2018, Loo 2017]
- ABCB1 (P08183) (human multidrug resistance gene MDR1 encoding a membrane-bound transporter P-glycoprotein); Homo sapiens [Yang 2008]
- ABCB1 (P08183), ABCB5 (Q2M3G0), ABCC2 (Q92887), ABCG2 (Q9UNQ0); Homo sapiens [Chen 2016]
- Abcb1a (P21447); Mus musculus [Esser 2017]
- Abcb4 (Q08201); Rattus norvegicus [Zhang 2016]
- ABCB5 (Q2M3G0), ABCC1 (Q8HXQ5), ABCG2 (Q9UNQ0); Homo sapiens [Arana 2017]
- ABCC1 (Q8HXQ5); Bos taurus [Johnson 2017, Johnson 2018]
- ABCC2 (Q92887); Homo sapiens, Rattus norvegicus [Tocchetti 2016]
- ABCC4 (O15439), ABCB1 (P08183), ABCC1 (P33527), ABCC10 (Q5T3U5), ABCC2 (Q92887), ABCG2 (Q9UNQ0); Homo sapiens [Beretta 2017]
- ABCG2 (Q9UNQ0); Homo sapiens [Horsey 2016, Murakami 2017, Wu 2017, Jackson 2018, Taylor 2017, Guan 2015]
- CLF_103691 (G7YA78); Clonorchis sinensis [Dai 2017a]
- drrA (P32010); Streptomyces peucetius [Li 2014]
- lmrA (P97046) (strain IL1403); Lactococcus lactis, Lactococcus lactis MG1363 [Lubelski 2004]
- mdfA (P0AEY8); Escherichia coli [Shaheen 2017]
- MDR1 (P13568); Plasmodium falciparum [Rijpma 2016]
- pgp-1 (P34712); Caenorhabditis elegans [Jin 2012]
- SAV1866 (Q99T13); Staphylococcus aureus, Staphylococcus aureus ATCC 700699, Staphylococcus aureus Mu50 [Dawson 2006]

Reaction and mechanism:
- ATP + H2O + xenobiotic[side 1] = ADP + phosphate + xenobiotic[side 2] (ABC-type, ATP-binding cassette-type, ATPase, characterized by the presence of two similar ATP-binding domains, does not undergo phosphorylation during the transport process, enzymes of Gram-positive bacteria and eukaryotic cells that export a number of drugs, with unusual specificity, covering various groups of unrelated substances, while ignoring some that are closely related structurally, several distinct enzymes may be present in a single eukaryotic cell, many of them transport glutathione conjugates with drugs, some also show some flippase, Mg2+-ATPase, EC 3.6.3.1, activity); Bacillus subtilis [Steinfels 2002]
- ATP + H2O + xenobiotic[side 1] = ADP + phosphate + xenobiotic[side 2] (P-gp mediated-transport mechanism, overview); Homo sapiens [Becker 2009]
- ATP + H2O + xenobiotic[side 1] = ADP + phosphate + xenobiotic[side 2] (mechanism); Homo sapiens, Cricetulus griseus [Kern 2004, Qu 2002]
- ATP + H2O + xenobiotic[side 1] = ADP + phosphate + xenobiotic[side 2] (positive cooperativity mechanism); Bacillus subtilis [Steinfels 2004]
- ATP + H2O + xenobiotic[side 1] = ADP + phosphate + xenobiotic[side 2] (the high to low affinity switch in the transport substrate binding site is due to the formation of the E-S reaction intermediate of the ATPase reaction. The posthydrolysis E-P state continues to have low affinity for substrate, suggesting that conformational changes that form the E-S complex are coupled to the conformational change at the transport substrate site to do mechanical work. The formation of E-S reaction intermediate during a single turnover of the catalytic cycle appears to provide the initial power stroke for movement of drug substrate from inner leaflet to outer leaflet of lipid bilayer); Homo sapiens [Sauna 2006]
- ATP + H2O + xenobiotic[side 1] = ADP + phosphate + xenobiotic[side 2] (the structure of Sav1866 reveals that tight interaction of the nucleotide-binding domains in the ATP-bound state is coupled to the outward-facing conformation of the transmembrane domains. In this conformation, bound substrates may escape into the outer leaflet of the lipid bilayer or into the aqueous medium surrounding the cell, depending on their hydrophobicity. Hydrolysis of ATP is expected to return the transporter to an inward-facing conformation, again granting access to the binding site from the cell interior. ABC transporters may thus use an alternating access and release mechanism first postulated for major facilitator transport proteins, with the distinction that ATP binding and hydrolysis, rather than substrate acquisition, may control the conversion of one state into the other); Staphylococcus aureus [Dawson 2006]
- ATP + H2O + xenobiotic[side 1] = ADP + phosphate + xenobiotic[side 2] (thermodynamic data of ATP hydrolysis, mechanism); Cricetulus griseus, Homo sapiens [Al-Shawi 2003]

Natural substrates and products:
- BmrA is a half-ABC transporter involved in multidrug resistance; Bacillus subtilis [Orelle 2003]
- MRP1 is a key multidrug resistance ABC transporter in tumor cells; Homo sapiens [Szentpetery 2004]
- MRP1 is a primary active transporter of conjugated metabolites and endogenous organic anions including leukotriene C4 and glutathione. Enzyme mutations can lead to diabetes mellitus; Homo sapiens [Koehn 2008]
- MRP1 is an efflux pump, which can transport conjugated organic anions and cotansport vincristine together with GSH; Homo sapiens [Mao 2000]
- MRP3 is competent in the transport of glutathione S-conjugates, glucuronides and methotrexate, the enzyme is active in the transport of monoanionic human bile constituent glycocholate; Homo sapiens [Zeng 2000]
- MRP5 plays a role in the ocular drug efflux and conferring ocular drug resistance; Homo sapiens [Karla 2009]
- MRP5 plays a role in the ocular drug efflux lowering the permeability of antiviral and glaucoma drugs and conferring ocular drug resistance; Oryctolagus cuniculus [Karla 2009]
- Pgh1 is not involved as a chloroquine transporter in the plasma membrane of Plasmodium falciparum; Plasmodium falciparum [Elandaloussi 2006]
- Pgp transports drugs out of cells; Homo sapiens [Al-Shawi 2003]
- The polylactoseamine oligosaccharides on the first loop of P-gp 170 can specifically bind the tomato lectin which possibly stabilizes the functional active conformation of P-gp; Homo sapiens [Molnar 2009]
- adult worms from the Egyptian Schistosoma mansoni isolate with reduced sensitivity to praziquantel express increased levels of SMDR2; Schistosoma mansoni [Messerli 2009]
- baseline enzyme expression protects cells from the toxic effects of xenobiotics by effluxing the xenobiotics and GSH from the intracellular compartment into the extracellular medium by a cotransport mechanism; Mus musculus [Rappa 1997]
- binding of drugs to Pgp is not compatible with a classical key-lock or one-pharmacophore model but can be well explained with a modular binding concept, where the energetically most relevant binding module seems to consist of two hydrogen bond acceptor groups; Homo sapiens [Gatlik-Landwojtowicz 2006]
- energy-dependent drug efflux pump; Mus musculus, Homo sapiens [Bellamy 1996]
- enzyme confers cellular resistance to a variety of natural product cytotoxic agents; Homo sapiens [Paul 1996b]
- enzyme plays an important role in microbial resistance to neutral or positively charged amphiphilic drugs; Entamoeba histolytica, Leishmania donovani, Candida albicans, Plasmodium falciparum [Van Veen 1998]
- exports a diverse group of natural products chemotherapeutic drugs, and hydrophobic peptides across the plasma membrane; Homo sapiens [Sharom 1999]
- multidrug ABC transporter YvcC involved in multidrug resistance, the yvcC gene is constitutively expressed in Bacillus subtilis throughout its growth, the in vivo function is related to a protective role, the MDR pump might act as a housekeeping transporter to quickly cope with the presence of low levels of deleterious compounds, then, if the concentration of these compounds rose above a threshold limit, the expression of additional pumps could be turned on; Bacillus subtilis [Steinfels 2004]
- multidrug transporter, ATP-driven drug transport, the intimate association of both Pgp and its substrates with the membrane suggests that its function may be regulated by the biophysical properties of the lipid bilayer; Cricetulus griseus [Lu 2001]
- overexpression of the multidrug resistance P-glycoprotein and the multidrug resistance-associated protein MRP1 is a principal cause of resistance of cancer to chemotherapy; Homo sapiens [Van Veen 1998]
- phosphatidylinositol 3-kinase activity is necessary for maximal ATP-dependent transport of taurocholate and dinitrophenyl-glutathione in vivo. Type I phosphatidylinositol 3-kinase lipid products directly regulate ATP-dependent membrane transport system and function of ATP binding cassette membrane proteins; Rattus norvegicus [Misra 1999]
- possible role for LmrA in lipid trafficking; Lactococcus lactis, Lactococcus lactis NZ9000 [Reuter 2003]
- potential protective role for the enzyme in chemical carcinogenesis; Homo sapiens [Loe 1997]
- role of the YdaG/YdbA heterodimer in drug resistance; Lactococcus lactis, Lactococcus lactis MG1363 [Lubelski 2004]
- stimulation of elimination via MRP2 may result in suboptimal chemotherapeutic drug concentrations, and stimulation of MRP2 activity in tumors may lead to increased efflux of chemotherapeutic drugs and thereby drug resistance; Homo sapiens [Lagas 2009]
- substrate specificity, overview. Renal excretion is an important route of elimination for many MRP4 substrates. MRP4 has a putative pathophysiological function in signalling, and it protects the liver from accumulation of toxic bile acids during cholestasis by facilitating their efflux into blood for ultimate renal excretion; Homo sapiens [Russel 2008]
- the ABC transporter MRP1 is involved in the cellular extrusion of conjugated metabolites and causes multidrug resistance in tumor cells; Homo sapiens [Kern 2004]
- the ABC transporter P-glycoprotein is responsible for multidrug resistance in tumor cells; Homo sapiens [Garrigues 2002]
- the Pgp multidrug transporter carries out ATP-driven cellular efflux of a wide variety of hydrophobic drugs, natural products and peptides; Cricetulus griseus [Qu 2002]
- the deficient expression of cMRP appears as the basis of the transport defect in human Dubin-Johnson syndrome; Homo sapiens [Keppler 1997]
- the drug substrate binding site of isoform MDR1/P-glycoprotein may best fit to drugs with a molecular mass of between 800 and 900 Da, and cholesterol may support the recognition of smaller drugs by adjusting the drug-binding site; Homo sapiens [Kimura 2007]
- the enzyme in the canalicular membrane plays an important role in the excretion of phospholipid into bile; Mus musculus [Frijters 1996]
- the human multidrug resistance transporter P-glycoprotein prevents the entry of compounds into the brain by an active efflux mechanism at the blood-brain barrier; Homo sapiens [Namanja 2009]
- the intrinsic multidrug resistance, MDR, of cholangiocellular and gallbladder carcinomas seems to be independent of MRP2 expression while the expression of MRP3 may contribute to the MDR phenotype; Homo sapiens [Rau 2008]
- the physiological function can range from a protective role in chemical toxicity and oxidative stress to mediation of inflammatory responses involving cysteinyl leukotrienes; Homo sapiens [Cole 1998]
- the recombinant enzyme in Saccharomyces cerevisiae is able to detoxify extracts of diverse plants collected in Mozambique, detailed overview; Candida albicans, [Candida] glabrata, Candida albicans CCM8320, [Candida] glabrata CCM8270 [Kolaczkowski 2010]
- transcription of the atrA and the atrB gene is strongly enhanced by treatment with several fungicides and plant defense toxins; Aspergillus nidulans [del Sorbo 1997]
- additional information; comment, then products: MRP5 might play a role in some cases of unexplained resistance to thiopurines in acute lymphoblastic leukemia and/or antiretroviral nucleoside analogs in HIV-infected patients (not stated); Homo sapiens [Wijnholds 2000]
- ATP + H2O + 17beta-estradiol 17-(beta-D-glucuronide)/in -> ADP + phosphate + 17beta-estradiol 17-(beta-D-glucuronide)/out; Homo sapiens [Russel 2008]
- ATP + H2O + 17beta-estradiol 17-(beta-D-glucuronide)/in -> ADP + phosphate + 17beta-estradiol 17-(beta-D-glucuronide)/out (transported by MRP1 and MRP3); Homo sapiens [Grant 2008]
- ATP + H2O + 4-(2-aminoethyl)benzenesulfonylfluoride/in -> ADP + phosphate + 4-(2-aminoethyl)benzenesulfonylfluoride/out; Homo sapiens [Russel 2008]
- ATP + H2O + 4-aminohippuric acid/in -> ADP + phosphate + 4-aminohippuric acid/out; Homo sapiens [Russel 2008]
- ATP + H2O + 5-(glutathione-S-yl)-N-methyl-alpha-methyldopamine/in -> ADP + phosphate + 5-(glutathione-S-yl)-N-methyl-alpha-methyldopamine/out; Homo sapiens [Cole 2014]
- ATP + H2O + acyclovir/in -> ADP + phosphate + acyclovir/out; Oryctolagus cuniculus [Karla 2009]
- ATP + H2O + adefovir/in -> ADP + phosphate + adefovir/out; Homo sapiens [Russel 2008]
- ATP + H2O + allopurinol/in -> ADP + phosphate + allopurinol/out; Homo sapiens [Russel 2008]
- ATP + H2O + azole/in -> ADP + phosphate + azole/out (the ABC multidrug transporter Cdr1p plays a key role in azole resistance); Candida albicans [Jha 2004]
- ATP + H2O + beta-estradiol/in -> ADP + phosphate + beta-estradiol/out; Candida albicans [Prasad 2015]
- ATP + H2O + bimatoprost/in -> ADP + phosphate + bimatoprost/out; Oryctolagus cuniculus [Karla 2009]
- ATP + H2O + calcein/in -> ADP + phosphate + calcein/out (fluorescent substrate of MRP1); Homo sapiens [Nabekura 2008b]
- ATP + H2O + cAMP/in -> ADP + phosphate + cAMP/out; Homo sapiens [Russel 2008]
- ATP + H2O + cefazolin/in -> ADP + phosphate + cefazolin/out; Homo sapiens [Russel 2008]
- ATP + H2O + cefmetazole/in -> ADP + phosphate + cefmetazole/out; Homo sapiens [Russel 2008]
- ATP + H2O + cefotaxime/in -> ADP + phosphate + cefotaxime/out; Homo sapiens [Russel 2008]
- ATP + H2O + ceftizoxime/in -> ADP + phosphate + ceftizoxime/out; Homo sapiens [Russel 2008]
- ATP + H2O + celecoxib/in -> ADP + phosphate + celecoxib/out; Homo sapiens [Russel 2008]
- ATP + H2O + cGMP/in -> ADP + phosphate + cGMP/out; Homo sapiens [Russel 2008]
- ATP + H2O + chenodeoxycholylglycine/in -> ADP + phosphate + chenodeoxycholylglycine/out; Homo sapiens [Russel 2008]
- ATP + H2O + chenodeoxycholyltaurine/in -> ADP + phosphate + chenodeoxycholyltaurine/out; Homo sapiens [Russel 2008]
- ATP + H2O + cholate/in -> ADP + phosphate + cholate/out; Homo sapiens [Russel 2008]
- ATP + H2O + cholesterol/in -> ADP + phosphate + cholesterol/out (P-gp may actively mediate cholesterol redistribution in the cell membrane, P-gp mediates the ATP-dependent relocation of cholesterol from the cytosolic leaflet to the exoplasmic leaflet of the plasma membrane, P-gp likely contributes in stabilizing the cholesterol-rich microdomains, rafts and caveolae, and is involved in the regulation of cholesterol trafficking in cells); Homo sapiens [Garrigues 2002]
- ATP + H2O + cholesterol[side 1] -> ADP + phosphate + cholesterol[side 2] (the enzyme does not catalyze significant cholesterol transport in vivo); Homo sapiens [Taylor 2017]
- ATP + H2O + cholylglycine/in -> ADP + phosphate + cholylglycine/out; Homo sapiens [Russel 2008]
- ATP + H2O + cholytaurine/in -> ADP + phosphate + cholytaurine/out; Homo sapiens [Russel 2008]
- ATP + H2O + corticosterone/in -> ADP + phosphate + corticosterone/out; Candida albicans [Prasad 2015]
- ATP + H2O + cyclosporine A[side 1] -> ADP + phosphate + cyclosporine A [side 2]; Homo sapiens [Loo 2017]

References:
[Sharom 1999] Sharom, F.J.; Liu, R.; Romsicki, Y.; Lu, P. Insight into the structure and substrate interactions of the P-glycoprotein multidrug transporter from spectroscopic studies (1999), Biochim. Biophys. Acta, 1461, 327-345.
[Van Veen 1998] Van Veen, H.W.; Konings, W.N. The ABC family of multidrug transporters in microorganisms (1998), Biochim. Biophys. Acta, 1365, 31-36.
[Cole 1998] Cole, S.P.C.; Deeley, R.G. Multidrug resistance mediated by the ATP-binding cassette transporter protein MRP (1998), Bioessays, 20, 931-940.
[Frijters 1996] Frijters, C.M.G.; Ottenhoff, R.; van Wijland, M.J.A.; van Nieuwkerk, C.; Groen, A.K.; Oude Elferink, R.P.J. Influence of bile salts on hepatic mdr2 P-glycoprotein expression (1996), Adv. Enzyme Regul., 36, 351-363.
[Keppler 1997] Keppler, D.; König, J.; Buchler, M. The canalicular multidrug resistance protein, cMRP/MRP2, a novel conjugate export pump expressed in the apical membrane of hepatocytes (1997), Adv. Enzyme Regul., 37, 321-333.
[Bellamy 1996] Bellamy, W.T. P-glycoproteins and multidrug resistance (1996), Annu. Rev. Pharmacol. Toxicol., 36, 161-183.
[del Sorbo 1997] del Sorbo, G.; Andrade, A.C.; van Nistelrooy, J.G.M. Multidrug resistance in Aspergillus nidulans involves novel ATP-binding cassette transporters (1997), Mol. Gen. Genet., 254, 417-426.
[Zeng 2000] Zeng, H.; Liu, G.; Rea, P.A.; Kruh, G.D. Transport of amphipathic anions by human multidrug resistance protein 3 (2000), Cancer Res., 60, 4779-4784.
[Wijnholds 2000] Wijnholds, J.; Mol, C.A.A.M.; van Deemter, L.; de Haas, M.; Scheffer, G.L.; Baas, F.; Beijnen, J.H.; Scheper, R.J.; Hatse, S.; de Clercq, E.; Balzarini, J.; Borst, P. Multidrug-resistance protein 5 is a multispecific organic anion transporter able to transport nucleotide analogs (2000), Proc. Natl. Acad. Sci. USA, 97, 7476-7481.
[Misra 1999] Misra, S.; Ujhazy, P.; Varticovski, L.; Arias, I.M. Phosphoinositide 3-kinase lipid products regulate ATP-dependent transport by sister of P-glycoprotein and multidrug resistance associated protein 2 in bile canalicular membrane vesicles (1999), Proc. Natl. Acad. Sci. USA, 96, 5814-5819.
[Rappa 1997] Rappa, G.; Lorico, A.; Flavell, R.A.; Sartorelli, A.C. Evidence that the multidrug resistance protein (MRP) functions as a Co-transporter of glutathione and natural product toxins (1997), Cancer Res., 57, 5232-5237.
[Mao 2000] Mao, Q.; Deeley, R.G.; Vole, S.P.C. Functional reconstitution of substrate transport by purified multidrug resistance protein MRP1 (ABCC1) in phospholipid vesicles (2000), J. Biol. Chem., 275, 34166-34172.
[Loe 1997] Loe, D.W.; Stewart, R.K.; Massey, T.E.; Deeley, R.G.; Cole, S.P.C. ATP-dependent transport of aflatoxin B1 and its glutathione conjugate by the product of the multidrug resistance protein (MRP) gene (1997), Mol. Pharmacol., 51, 1034-1041.
[Paul 1996b] Paul, S.; Breuninger, L.M.; Kruh, G.D. ATP-dependent transport of lipophilic cytotoxic drugs by membrane vesicles prepared from MRP-overexpressing HL60/ADR cells (1996), Biochemistry, 35, 14003-14011.
[Szentpetery 2004] Szentpetery, Z.; Sarkadi, B.; Bakos, E.; Varadi, A. Functional studies on the MRP1 multidrug transporter: characterization of ABC-signature mutant variants (2004), Anticancer Res., 24, 449-456.
[Kern 2004] Kern, A.; Szentpetery, Z.; Liliom, K.; Bakos, E.; Sarkadi, B.; Varadi, A. Nucleotides and transported substrates modulate different steps of the ATPase catalytic cycle of MRP1 multidrug transporter (2004), Biochem. J., 380, 549-560.
[Qu 2002] Qu, Q.; Sharom, F.J. Proximity of bound Hoechst 33342 to the ATPase catalytic sites places the drug binding site of P-glycoprotein within the cytoplasmic membrane leaflet (2002), Biochemistry, 41, 4744-4752.
[Steinfels 2004] Steinfels, E.; Orelle, C.; Fantino, J.R.; Dalmas, O.; Rigaud, J.L.; Denizot, F.; Di Pietro, A.; Jault, J.M. Characterization of YvcC (BmrA), a multidrug ABC transporter constitutively expressed in Bacillus subtilis (2004), Biochemistry, 43, 7491-7502.
[Steinfels 2002] Steinfels, E.; Orelle, C.; Dalmas, O.; Penin, F.; Miroux, B.; Di Pietro, A.; Jault, J.M. Highly efficient over-production in E. coli of YvcC, a multidrug-like ATP-binding cassette transporter from Bacillus subtilis (2002), Biochim. Biophys. Acta, 1565, 1-5.
[Lu 2001] Lu, P.; Liu, R.; Sharom, F.J. Drug transport by reconstituted P-glycoprotein in proteoliposomes. Effect of substrates and modulators, and dependence on bilayer phase state (2001), Eur. J. Biochem., 268, 1687-1697.
[Jha 2004] Jha, S.; Dabas, N.; Karnani, N.; Saini, P.; Prasad, R. ABC multidrug transporter Cdr1p of Candida albicans has divergent nucleotide-binding domains which display functional asymmetry (2004), FEMS Yeast Res., 5, 63-72.
[Reuter 2003] Reuter, G.; Janvilisri, T.; Venter, H.; Shahi, S.; Balakrishnan, L.; van Veen, H.W. The ATP binding cassette multidrug transporter LmrA and lipid transporter MsbA have overlapping substrate specificities (2003), J. Biol. Chem., 278, 35193-35198.
[Orelle 2003] Orelle, C.; Dalmas, O.; Gros, P.; Di Pietro, A.; Jault, J.M. The conserved glutamate residue adjacent to the Walker-B motif is the catalytic base for ATP hydrolysis in the ATP-binding cassette transporter BmrA (2003), J. Biol. Chem., 278, 47002-47008.
[Al-Shawi 2003] Al-Shawi, M.K.; Polar, M.K.; Omote, H.; Figler, R.A. Transition state analysis of the coupling of drug transport to ATP hydrolysis by P-glycoprotein (2003), J. Biol. Chem., 278, 52629-52640.
[Lubelski 2004] Lubelski, J.; Mazurkiewicz, P.; van Merkerk, R.; Konings, W.N.; Driessen, A.J.M. ydaG and ydbA of Lactococcus lactis encode a heterodimeric ATP-binding cassette-type multidrug transporter (2004), J. Biol. Chem., 279, 34449-34455.
[Garrigues 2002] Garrigues, A.; Escargueil, A.E.; Orlowski, S. The multidrug transporter, P-glycoprotein, actively mediates cholesterol redistribution in the cell membrane (2002), Proc. Natl. Acad. Sci. USA, 99, 10347-10352.
[Qin 2004] Qin, L.; Wang, H.A.; Wu, Z.Q.; Zhang, X.F.; Jin, M.L.; Deng, Z.X.; Zhao, G.P. Identification and characterization of hmr19 gene encoding a multidrug resistance efflux protein from Streptomyces hygroscopicus subsp. yingchengensis strain 10-22 (2004), Acta Biochim. Biophys. Sin., 36, 519-528.
[Gatlik-Landwojtowicz 2006] Gatlik-Landwojtowicz, E.; Aaenismaa, P.; Seelig, A. Quantification and characterization of P-glycoprotein-substrate interactions (2006), Biochemistry, 45, 3020-3032.
[Elandaloussi 2006] Elandaloussi, L.M.; Lindt, M.; Collins, M.; Smith, P.J. Analysis of P-glycoprotein expression in purified parasite plasma membrane and food vacuole from Plasmodium falciparum (2006), Parasitol. Res., 99, 631-637.
[Nabekura 2008a] Nabekura, T.; Yamaki, T.; Ueno, K.; Kitagawa, S. Effects of plant sterols on human multidrug transporters ABCB1 and ABCC1 (2008), Biochem. Biophys. Res. Commun., 369, 363-368.
[Kimura 2007] Kimura, Y.; Kioka, N.; Kato, H.; Matsuo, M.; Ueda, K. Modulation of drug-stimulated ATPase activity of human MDR1/P-glycoprotein by cholesterol (2007), Biochem. J., 401, 597-605.
[Golin 2007] Golin, J.; Kon, Z.N.; Wu, C.; Martello, J.; Hanson, L.; Supernavage, S.; Ambudkar, S.V.; Sauna, Z.E. Complete Inhibition of the Pdr5p multidrug efflux pump ATPase activity by its transport substrate clotrimazole suggests that GTP as well as ATP may be used as an energy source (2007), Biochemistry, 46, 13109-13119.
[Tombline 2008] Tombline, G.; Holt, J.J.; Gannon, M.K.; Donnelly, D.J.; Wetzel, B.; Sawada, G.A.; Raub, T.J.; Detty, M.R. ATP occlusion by P-glycoprotein as a surrogate measure for drug coupling (2008), Biochemistry, 47, 3294-3307.
[Grigoras 2008] Grigoras, I.; Lazard, M.; Plateau, P.; Blanquet, S. Functional characterization of the Saccharomyces cerevisiae ABC-transporter Yor1p overexpressed in plasma membranes (2008), Biochim. Biophys. Acta, 1778, 68-78.
[Chang 2006] Chang, C.; Bahadduri, P.M.; Polli, J.E.; Swaan, P.W.; Ekins, S. Rapid identification of P-glycoprotein substrates and inhibitors (2006), Drug Metab. Dispos., 34, 1976-1984.
[Feng 2008] Feng, B.; Mills, J.B.; Davidson, R.E.; Mireles, R.J.; Janiszewski, J.S.; Troutman, M.D.; de Morais, S.M. In vitro P-glycoprotein assays to predict the in vivo interactions of P-glycoprotein with drugs in the central nervous system (2008), Drug Metab. Dispos., 36, 268-275.
[Mueller 2006] Mueller, M.; Klein, I.; Kopacsi, S.; Remaley, A.T.; Rajnavoelgyi, E.; Sarkadi, B.; Varadi, A. Co-expression of human ABCG5 and ABCG8 in insect cells generates an androstane stimulated membrane ATPase activity (2006), FEBS Lett., 580, 6139-6144.
[Carrier 2007] Carrier, I.; Urbatsch, I.L.; Senior, A.E.; Gros, P. Mutational analysis of conserved aromatic residues in the A-loop of the ABC transporter ABCB1A (mouse Mdr3) (2007), FEBS Lett., 581, 301-308.
[Heikkinen 2008] Heikkinen, A.T.; Moenkkoenen, J. Protein concentration and pH affect the apparent P-glycoprotein-ATPase activation kinetics (2008), Int. J. Pharm., 346, 169-172.
[Sauna 2006] Sauna, Z.E.; Nandigama, K.; Ambudkar, S.V. Exploiting reaction intermediates of the ATPase reaction to elucidate the mechanism of transport by P-glycoprotein (ABCB1) (2006), J. Biol. Chem., 281, 26501-26511.
[Lekostaj 2008] Lekostaj, J.K.; Amoah, L.E.; Roepe, P.D. A single S1034C mutation confers altered drug sensitivity to PfMDR1 ATPase activity that is characteristic of the 7G8 isoform (2008), Mol. Biochem. Parasitol., 157, 107-111.
[Limtrakul 2007] Limtrakul, P.; Chearwae, W.; Shukla, S.; Phisalphong, C.; Ambudkar, S.V. Modulation of function of three ABC drug transporters, P-glycoprotein (ABCB1), mitoxantrone resistance protein (ABCG2) and multidrug resistance protein 1 (ABCC1) by tetrahydrocurcumin, a major metabolite of curcumin (2007), Mol. Cell. Biochem., 296, 85-95.
[Molnar 2009] Molnar, J.; Kars, M.D.; Guenduez, U.; Engi, H.; Schumacher, U.; Van Damme, E.J.; Peumans, W.J.; Makovitzky, J.; Gyemant, N.; Molnar, P. Interaction of tomato lectin with ABC transporter in cancer cells: Glycosylation confers functional conformation of P-gp (2009), Acta Histochem., 111, 329-333.
[Szeri 2009] Szeri, F.; Ilias, A.; Pomozi, V.; Robinow, S.; Bakos, E.; Varadi, A. The high turnover Drosophila multidrug resistance-associated protein shares the biochemical features of its human orthologues (2009), Biochim. Biophys. Acta, 1788, 402-409.
[Fong 2008] Fong, W.F.; Shen, X.L.; Globisch, C.; Wiese, M.; Chen, G.Y.; Zhu, G.Y.; Yu, Z.L.; Tse, A.K.; Hu, Y.J. Methoxylation of 3,4-aromatic side chains improves P-glycoprotein inhibitory and multidrug resistance reversal activities of 7,8-pyranocoumarin against cancer cells (2008), Bioorg. Med. Chem., 16, 3694-3703.
[Becker 2009] Becker, J.P.; Depret, G.; Van Bambeke, F.; Tulkens, P.M.; Prevost, M. Molecular models of human P-glycoprotein in two different catalytic states (2009), BMC Struct. Biol., 9, 3.
[Grant 2008] Grant, C.E.; Gao, M.; DeGorter, M.K.; Cole, S.P.; Deeley, R.G. Structural determinants of substrate specificity differences between human multidrug resistance protein (MRP) 1 (ABCC1) and MRP3 (ABCC3) (2008), Drug Metab. Dispos., 36, 2571-2581.
[Arias 2009] Arias, A.; Villanueva, S.S.; Ruiz, M.L.; Luquita, M.G.; Veggi, L.M.; Pellegrino, J.M.; Vore, M.; Catania, V.A.; Mottino, A.D. Regulation of expression and activity of rat intestinal multidrug resistance-associated protein 2 by cholestatic estrogens (2009), Drug Metab. Dispos., 37, 1277-1285.
[Lagas 2009] Lagas, J.S.; van der Kruijssen, C.M.; van de Wetering, K.; Beijnen, J.H.; Schinkel, A.H. Transport of diclofenac by breast cancer resistance protein (ABCG2) and stimulation of multidrug resistance protein 2 (ABCC2)-mediated drug transport by diclofenac and benzbromarone (2009), Drug Metab. Dispos., 37, 129-136.
[Cui 2009] Cui, Y.J.; Cheng, X.; Weaver, Y.M.; Klaassen, C.D. Tissue distribution, gender-divergent expression, ontogeny, and chemical induction of multidrug resistance transporter genes (Mdr1a, Mdr1b, Mdr2) in mice (2009), Drug Metab. Dispos., 37, 203-210.
[Rau 2008] Rau, S.; Autschbach, F.; Riedel, H.D.; Konig, J.; Kulaksiz, H.; Stiehl, A.; Riemann, J.F.; Rost, D. Expression of the multidrug resistance proteins MRP2 and MRP3 in human cholangiocellular carcinomas (2008), Eur. J. Clin. Invest., 38, 134-142.
[Nabekura 2008b] Nabekura, T.; Yamaki, T.; Kitagawa, S. Effects of chemopreventive citrus phytochemicals on human P-glycoprotein and multidrug resistance protein 1 (2008), Eur. J. Pharmacol., 600, 45-49.
[Koehn 2008] Koehn, J.; Fountoulakis, M.; Krapfenbauer, K. Multiple drug resistance associated with function of ABC-transporters in diabetes mellitus: molecular mechanism and clinical relevance (2008), Infect. Disord. Drug Targets, 8, 109-118.
[Gannon 2009] Gannon, M.K.; Holt, J.J.; Bennett, S.M.; Wetzel, B.R.; Loo, T.W.; Bartlett, M.C.; Clarke, D.M.; Sawada, G.A.; Higgins, J.W.; Tombline, G.; Raub, T.J.; Detty, M.R. Rhodamine inhibitors of P-glycoprotein: an amide/thioamide switch for ATPase activity (2009), J. Med. Chem., 52, 3328-3341.
[Karla 2009] Karla, P.K.; Quinn, T.L.; Herndon, B.L.; Thomas, P.; Pal, D.; Mitra, A. Expression of multidrug resistance associated protein 5 (MRP5) on cornea and its role in drug efflux (2009), J. Ocul. Pharmacol. Ther., 25, 121-132.
[Yang 2008] Yang, Z.; Wu, D.; Bui, T.; Ho, R.J. A novel human multidrug resistance gene MDR1 variant G571A (G191R) modulates cancer drug resistance and efflux transport (2008), J. Pharmacol. Exp. Ther., 327, 474-481.
[Messerli 2009] Messerli, S.M.; Kasinathan, R.S.; Morgan, W.; Spranger, S.; Greenberg, R.M. Schistosoma mansoni P-glycoprotein levels increase in response to praziquantel exposure and correlate with reduced praziquantel susceptibility (2009), Mol. Biochem. Parasitol., 167, 54-59.
[Kolaczkowski 2010] Kolaczkowski, M.; Kolaczkowska, A.; Sroda, K.; Ramalhete, C.; Michalak, K.; Mulhovo, S.; Ferreira, M.J. Substrates and modulators of the multidrug transporter Cdr1p of Candida albicans in antifungal extracts of medicinal plants (2010), Mycoses, 53, 305-310.
[Russel 2008] Russel, F.G.; Koenderink, J.B.; Masereeuw, R. Multidrug resistance protein 4 (MRP4/ABCC4): a versatile efflux transporter for drugs and signalling molecules (2008), Trends Pharmacol. Sci., 29, 200-207.
[Namanja 2009] Namanja, H.A.; Emmert, D.; Pires, M.M.; Hrycyna, C.A.; Chmielewski, J. Inhibition of human P-glycoprotein transport and substrate binding using a galantamine dimer (2009), Biochem. Biophys. Res. Commun., 388, 672-676.
[Choi 2010] Choi, D.H.; Chung, J.H.; Choi, J.S. Pharmacokinetic interaction between oral lovastatin and verapamil in healthy subjects: role of P-glycoprotein inhibition by lovastatin (2010), Eur. J. Clin. Pharmacol., 66, 285-290.
[Nervi 2010] Nervi, P.; Li-Blatter, X.; Aanismaa, P.; Seelig, A. P-glycoprotein substrate transport assessed by comparing cellular and vesicular ATPase activity (2010), Biochim. Biophys. Acta, 1798, 515-525.
[Prasad 2015] Prasad, R.; Banerjee, A.; Khandelwal, N.K.; Dhamgaye, S. The ABCs of Candida albicans multidrug transporter Cdr1 (2015), Eukaryot. Cell, 14, 1154-1164.
[Zhang 2016] Zhang, Q.; Yang, W.; Song, H.; Wu, H.; Lu, Y.; He, J.; Zhao, D.; Chen, X. Tissue distribution and ontogeny of multidrug resistance protein 2, a phosphatidylcholine translocator, in rats (2016), Eur. J. Drug Metab. Pharmacokinet., 41, 87-91.
[Li 2014] Li, W.; Sharma, M.; Kaur, P. The DrrAB efflux system of Streptomyces peucetius is a multidrug transporter of broad substrate specificity (2014), J. Biol. Chem., 289, 12633-12646.
[Cole 2014] Cole, S.P. Multidrug resistance protein 1 (MRP1, ABCC1), a multitasking ATP-binding cassette (ABC) transporter (2014), J. Biol. Chem., 289, 30880-30888.
[Jin 2012] Jin, M.S.; Oldham, M.L.; Zhang, Q.; Chen, J. Crystal structure of the multidrug transporter P-glycoprotein from Caenorhabditis elegans (2012), Nature, 490, 566-569.
[Horsey 2016] Horsey, A.J.; Cox, M.H.; Sarwat, S.; Kerr, I.D. The multidrug transporter ABCG2 still more questions than answers (2016), Biochem. Soc. Trans., 44, 824-830 .
[Clay 2015] Clay, A.T.; Lu, P.; Sharom, F.J. Interaction of the P-glycoprotein multidrug transporter with sterols (2015), Biochemistry, 54, 6586-6597 .
[Chen 2016] Chen, Z.; Shi, T.; Zhang, L.; Zhu, P.; Deng, M.; Huang, C.; Hu, T.; Jiang, L.; Li, J. Mammalian drug efflux transporters of the ATP binding cassette (ABC) family in multidrug resistance A review of the past decade (2016), Cancer Lett., 370, 153-164 .
[Johnson 2017] Johnson, Z.L.; Chen, J. Structural basis of substrate recognition by the multidrug resistance protein MRP1 (2017), Cell, 168, 1075-1085 .
[Johnson 2018] Johnson, Z.L.; Chen, J. ATP binding enables substrate release from multidrug resistance protein 1 (2018), Cell, 172, 81-89 .
[Arana 2017] Arana, M.R.; Altenberg, G. ATP-binding cassette exporters structure and mechanism with a focus on P-glycoprotein and MRP1 (2017), Curr. Med. Chem., 25, 1-17 .
[Murakami 2017] Murakami, M.; Ohnuma, S.; Fukuda, M.; Chufan, E.E.; Kudoh, K.; Kanehara, K.; Sugisawa, N.; Ishida, M.; Naitoh, T.; Shibata, H.; Iwabuchi, Y.; Ambudkar, S.V.; Unno, M. Synthetic analogs of curcumin modulate the function of multidrug resistance-linked ATP-binding cassette transporter ABCG2 (2017), Drug Metab. Dispos., 45, 1166-1177 .
[Beretta 2017] Beretta, G.L.; Cassinelli, G.; Pennati, M.; Zuco, V.; Gatti, L. Overcoming ABC transporter-mediated multidrug resistance The dual role of tyrosine kinase inhibitors as multitargeting agents (2017), Eur. J. Med. Chem., 142, 271-289 .
[Pan 2016] Pan, X.; Mei, H.; Qu, S.; Huang, S.; Sun, J.; Yang, L.; Chen, H. Prediction and characterization of P-glycoprotein substrates potentially bound to different sites by emerging chemical pattern and hierarchical cluster analysis (2016), Int. J. Pharm., 502, 61-69 .
[Esser 2017] Esser, L.; Zhou, F.; Pluchino, K.M.; Shiloach, J.; Ma, J.; Tang, W.K.; Gutierrez, C.; Zhang, A.; Shukla, S.; Madigan, J.P.; Zhou, T.; Kwong, P.D.; Ambudkar, S.V.; Gottesman, M.M.; Xia, D. Structures of the multidrug transporter P-glycoprotein reveal asymmetric ATP binding and the mechanism of polyspecificity (2017), J. Biol. Chem., 292, 446-461 .
[Shaheen 2017] Shaheen, A.; Iqbal, M.; Mirza, O.; Rahman, M. Structural biology meets drug resistance an overview on multidrug resistance transporters (2017), J. Indian Inst. Sci., 97, 165-175 .
[Rijpma 2016] Rijpma, S.; van der Velden, M.; Annoura, T.; Matz, J.; Kenthirapalan, S.; Kooij, T.; Matuschewski, K.; van Gemert, G.; van de Vegte-Bolmer, M.; Siebelink-Stoter, R.; Graumans, W.; Ramesar, J.; Klop, O.; Russel, F.; Sauerwein, R.; Janse, C.; Franke-Fayard, Vital and dispensable roles of Plasmodium multidrug resistance transporters during blood- and mosquito-stage development (2016), Mol. Microbiol., 101, 78-91 .
[Wu 2017] Wu, C.P.; Hsiao, S.H.; Murakami, M.; Lu, Y.J.; Li, Y.Q.; Huang, Y.H.; Hung, T.H.; Ambudkar, S.V.; Wu, Y.S. alpha-Mangostin reverses multidrug resistance by attenuating the function of the multidrug resistance-linked ABCG2 transporter (2017), Mol. Pharm., 14, 2805-2814 .
[Enright 2018] Enright, E.F.; Govindarajan, K.; Darrer, R.; MacSharry, J.; Joyce, S.A.; Gahan, C.G.M. Gut microbiota-mediated bile acid transformations alter the cellular response to multidrug resistant transporter substrates in vitro focus on P-glycoprotein (2018), Mol. Pharm., 15, 5711-5727 .
[Jackson 2018] Jackson, S.M.; Manolaridis, I.; Kowal, J.; Zechner, M.; Taylor, N.M.I.; Bause, M.; Bauer, S.; Bartholomaeus, R.; Bernhardt, G.; Koenig, B.; Buschauer, A.; Stahlberg, H.; Altmann, K.H.; Locher, K.P. Structural basis of small-molecule inhibition of human multidrug transporter ABCG2 (2018), Nat. Struct. Mol. Biol., 25, 333-340 .
[Taylor 2017] Taylor, N.M.I.; Manolaridis, I.; Jackson, S.M.; Kowal, J.; Stahlberg, H.; Locher, K.P. Structure of the human multidrug transporter ABCG2 (2017), Nature, 546, 504-509 .
[Guan 2015] Guan, G.F.; Zhang, D.J.; Zheng, Y.; Wen, L.J.; Yu, D.J.; Lu, Y.Q.; Zhao, Y. Significance of ATP-binding cassette transporter proteins in multidrug resistance of head and neck squamous cell carcinoma (2015), Oncol. Lett., 10, 631-636 .
[Dai 2017a] Dai, F.; Yoo, W.G.; Lee, J.Y.; Lu, Y.; Pak, J.H.; Sohn, W.M.; Hong, S.J. Multidrug resistance-associated protein 4 is a bile transporter of Clonorchis sinensis simulated by in silico docking (2017), Parasit. Vectors, 10, 578 .
[Dai 2017b] Dai, F.; Yoo, W.G.; Lee, J.Y.; Lu, Y.; Pak, J.H.; Sohn, W.M.; Hong, S.J. Molecular and structural characteristics of multidrug resistance-associated protein 7 in Chinese liver fluke Clonorchis sinensis (2017), Parasitol. Res., 116, 953-962 .
[Tocchetti 2016] Tocchetti, G.N.; Rigalli, J.P.; Arana, M.R.; Villanueva, S.S.M.; Mottino, A.D. Modulation of expression and activity of intestinal multidrug resistance-associated protein 2 by xenobiotics (2016), Toxicol. Appl. Pharmacol., 303, 45-57 .
[Dawson 2006] Dawson, R.J.; Locher, K.P. Structure of a bacterial multidrug ABC transporter (2006), Nature, 443, 180-185 .
[Loo 2017] Loo, T.W.; Clarke, D.M. Thiol-reactive drug substrates of human P-glycoprotein label the same sites to activate ATPase activity in membranes or dodecyl maltoside detergent micelles (2017), Biochem. Biophys. Res. Commun., 488, 573-577 .